Organism: Homo sapiens

Steps in order:

Step 1. Binding
TCF + Groucho => Groucho:TCF
Compartment: nucleus
Where:
  TCF: family of Homo sapiens TCF7, LEF1, TCF7L2, TCF7L1; Caenorhabditis elegans pop-1; Drosophila melanogaster pan; Xenopus laevis tcf7l1.L
  Groucho: family of Homo sapiens TLE4, TLE3, TLE2, TLE1; Caenorhabditis elegans unc-37; Xenopus laevis tle4.S
  Groucho:TCF = complex of TCF, Groucho
Evidence (PubMed): 9783586, 15473860
Leads to: step 2

Step 2. Binding
Groucho:TCF + Wnt target gene {form 1} => Groucho:TCF and DNA
Compartment: nucleus
Where:
  Wnt target gene {form 1} = complex of coding region of Wnt target gene (IMR_0100839), regulatory region of Wnt target gene (IGS_0000036)
  Groucho:TCF and DNA = complex of Groucho:TCF, Wnt target gene {form 1}
Evidence (PubMed): 15473860

Participating genes (sub-pathways included) (18): APC, AXIN1, AXIN2, BTRC, CTNNB1, CUL1, GSK3B, IGS_0000036, IMR_0100839, LEF1, SKP1, TCF7, TCF7L1, TCF7L2, TLE1, TLE2, TLE3, TLE4
Xenopus laevis genes: apc.L, axin1.L, ctnnb1.L, tcf7l1.L, tle4.S
Drosophila melanogaster genes: Apc, Axn, Cul1, Roc1a, SkpA, arm, pan, slmb
Caenorhabditis elegans genes: apr-1, pop-1, unc-37, wrm-1

These steps make up the pathway: Signaling without Wnt (Canonical) ( Mammalian Wnt signaling pathway Diagram )
INOH (Pathway Commons 12) MI0036996

Child pathways:
- Beta catenin degradation signaling (Canonical) ( Mammalian Wnt signaling pathway Diagram )

Evidence (PubMed): 15473860